Abacavir transmembrane transport

Organism: Homo sapiens
Source: Reactome R-HSA-2161517; GO: purine-containing compound transmembrane transport (GO:0072530)

Cytosolic levels of abacavir are determined by the balance of its facilitated diffusion into the cell mediated by organic cation transporters SLC22A1, 2, and 3, and its ATP-dependent efflux from cells mediated by ABCG2 and ABCB1 (Klaasen and Aleksunes 2010; Pan et al. 2007; Shaik et al. 2007).
PMID: 17709369, 20103563, 17437964

Parent pathway: Abacavir ADME

Steps in order:

(1) abacavir [extracellular] => abacavir [cytosol]
Reaction: abacavir [extracellular region] → abacavir [cytosol]
Enzyme or catalyst: OCT1,2,3 [plasma membrane], transmembrane transporter activity
Organic cation transporters 1 (OCT1, SLC22A1), 2 (OCT2, SLC22A2) and 3 (OCT3, SLC22A3) associated with the plasma membrane all mediate the influx of abacavir. The three transporters have similar affinities for abacavir (Minuesa et al. 2009) but differ in the tissues in which they are expressed and in their distributions on the surfaces of polarized cells (reviewed by Klaasen and Aleksunes 2010).
Where:
  abacavir = abacavir [Guide to Pharmacology:11152]
  OCT1,2,3 = any of SLC22A1, SLC22A2, SLC22A3
PMID: 19141712, 20103563
Next: step 3, step 2
Leads on, in another pathway, to: Glucuronidation of abacavir (in Abacavir metabolism); Oxidation of abacavir to abacavir 5'-carboxylate (in Abacavir metabolism)

(2) ABCB1-mediated abacavir efflux
Reaction: abacavir [cytosol] + H2O [cytosol] + ATP [cytosol] → abacavir [extracellular region] + ADP [cytosol] + Pi [cytosol]
Enzyme or catalyst: ABCB1 [plasma membrane], ATPase-coupled transmembrane transporter activity (EC 7.2.2)
The ABCB1 transporter associated with the plasma membrane mediates the ATP-dependent efflux of a variety of xenobiotic molecules. Its ability to transport abacavir is inferred from studies of the corresponding mouse protein (Shaik et al. 2007).
PMID: 17709369

(3) ABCG2-mediated abacavir efflux
Reaction: abacavir [cytosol] + H2O [cytosol] + ATP [cytosol] → abacavir [extracellular region] + ADP [cytosol] + Pi [cytosol]
Enzyme or catalyst: ABCG2 tetramer [plasma membrane], ATPase-coupled transmembrane transporter activity (EC 7.2.2)
ATP-binding cassette sub-family G member 2 (ABCG2), associated with the plasma membrane, mediates the ATP-dependent efflux of abacavir (Doyle et al. 1998). The active form of ABCG2 is a homodimer stabilized by an interchain disulfide bond (Wakabayashi et al. 2007). The abacavir specificity of the human ABCG2 transporter is inferred from studies of the corresponding mouse protein (Pan et al. 2007).
Where:
  ABCG2 tetramer = complex of 4 HC-ABCG2
  HC-ABCG2: with L-cystine (cross-link) at 603
PMID: 9861027, 17437964, 17686774

Genes (5): ABCB1, ABCG2, SLC22A1, SLC22A2, SLC22A3